A drug group

[Class]
- Cardiovascular agent
- DG01466  Adrenergic receptor antagonist
- DG01465  alpha-Adrenergic receptor antagonist
- DG01457  alpha1-Adrenergic receptor antagonist
- DG01739  Peripherally-acting antiadrenergic

The drug group described above: Trimazosin
KEGG drug group DG00255

[Members]
- D08212  Trimazosin (INN)
- D06234  Trimazosin hydrochloride (USAN)

[Comment]
- ATC code: C02CA03
